caffeoylglucarate biosynthesis (MetaCyc pathway; reactions matched in BKMS-react)

1. chlorogenate + glucarate = quinate + 2-O-caffeoylglucarate
   enzyme: chlorogenate-glucarate O-hydroxycinnamoyltransferase (EC 2.3.1.98)
   note: natural substrates
   ids: KEGG R02998; MetaCyc 2.3.1.98-RXN; BRENDA BR44101
2. ATP + caffeate + CoA = AMP + diphosphate + caffeoyl-CoA
   enzyme: 4-coumarate-CoA ligase (EC 6.2.1.12) [Arabidopsis thaliana 4CL1, 4CL2, 4CL3, 4CL4, 4CLL1, 4CLL2, 4CLL3, 4CLL6, 4CLL8]
   note: natural substrates
   ids: KEGG R01943; MetaCyc RXN-1126; SABIO-RK 12842,1996; BRENDA BS26
3. caffeoyl-CoA + quinate = CoA + 5-O-caffeoylquinate
   enzyme:  (EC 2.3.1); shikimate O-hydroxycinnamoyltransferase (EC 2.3.1.133) [Arabidopsis thaliana HST]; quinate O-hydroxycinnamoyltransferase (EC 2.3.1.99)
   note: natural substrates
   ids: KEGG R01945; MetaCyc RXN-2622; SABIO-RK 1998; BRENDA BS321558
Gene names in square brackets are Swiss-Prot proteins with that EC number.